Cadmium Chloride (part 24 of 32)
Homo sapiens, Comparative Toxicogenomics Database, MeSH D019256

- MitoTEMPO inhibits the reaction [[Cadmium Chloride results in increased abundance of Cadmium] which results in decreased phosphorylation of STAT6 protein] (PMID 32917723)
- [Cadmium Chloride results in increased abundance of Cadmium] which results in decreased expression of STATH mRNA (PMID 35301059)
- [Cadmium Chloride results in increased abundance of Cadmium] which results in increased expression of STK16 mRNA (PMID 35301059)
- Cadmium Chloride results in decreased expression of and results in increased methylation of STMN1 mRNA (PMID 33830842)
- [Cadmium Chloride results in increased abundance of Cadmium] which results in increased expression of STMN1 protein (PMID 33040242)
- [sodium arsenite co-treated with Cadmium Chloride co-treated with chromic oxide co-treated with chromous chloride co-treated with lead acetate] results in decreased expression of STOM mRNA (PMID 12634122)
- [Cadmium Chloride results in increased abundance of Cadmium] which results in decreased expression of STPG1 mRNA (PMID 35301059)
- [Cadmium Chloride results in increased abundance of Cadmium] which results in decreased expression of STRA6 mRNA (PMID 35301059)
- [Cadmium Chloride results in increased abundance of Cadmium] which results in decreased expression of STRADA mRNA (PMID 35301059)
- [Cadmium Chloride results in increased abundance of Cadmium] which results in decreased expression of STRADB mRNA (PMID 35301059)
- 2-bromopalmitate inhibits the reaction [[Cadmium Chloride results in increased abundance of Cadmium] which results in increased palmitoylation of STRAP protein] (PMID 38195004)
- [Cadmium Chloride results in increased abundance of Cadmium] which results in increased palmitoylation of STRAP protein (PMID 38195004)
- [Cadmium Chloride results in increased abundance of Cadmium] which results in increased expression of STX10 mRNA (PMID 35301059)
- [Cadmium Chloride results in increased abundance of Cadmium] which results in increased expression of STX17 mRNA (PMID 35301059)
- [Cadmium Chloride results in increased abundance of Cadmium] which results in increased expression of STX6 mRNA (PMID 35301059)
- [Cadmium Chloride results in increased abundance of Cadmium] which results in decreased expression of STXBP1 mRNA (PMID 35301059)
- [Cadmium Chloride results in increased abundance of Cadmium] which results in increased expression of STXBP5 mRNA (PMID 35301059)
- [Cadmium Chloride results in increased abundance of Cadmium] which results in increased expression of STYXL1 mRNA (PMID 35301059)
- [Cadmium Chloride results in increased abundance of Cadmium] which results in increased expression of SUCLG2 mRNA (PMID 35301059)
- [Cadmium Chloride results in increased abundance of Cadmium] which results in increased expression of SUCO mRNA (PMID 35301059)
- [Cadmium Chloride results in increased abundance of Cadmium] which results in increased expression of SUGCT mRNA (PMID 35301059)
- [Cadmium Chloride results in increased abundance of Cadmium] which results in increased expression of SUMF1 mRNA (PMID 35301059)
- [Cadmium Chloride results in increased abundance of Cadmium] which results in increased expression of SUMO1 mRNA (PMID 31390735)
- [Cadmium Chloride results in increased abundance of Cadmium] which results in decreased expression of SUN3 mRNA (PMID 35301059)
- [Cadmium Chloride results in increased abundance of Cadmium] which results in decreased expression of SUPT20H mRNA (PMID 35301059)
- [Cadmium Chloride results in increased abundance of Cadmium] which results in decreased expression of SUPT3H mRNA (PMID 35301059)
- [Cadmium Chloride results in increased abundance of Cadmium] which results in increased expression of SURF1 mRNA (PMID 35301059)
- [Cadmium Chloride results in increased abundance of Cadmium] which results in increased expression of SURF4 mRNA (PMID 35301059)
- [Cadmium Chloride results in increased abundance of Cadmium] which results in decreased expression of SUSD2 mRNA (PMID 35301059)
- [Cadmium Chloride results in increased abundance of Cadmium] which results in increased expression of SYCE3 mRNA (PMID 31738976)
- 2-bromopalmitate inhibits the reaction [[Cadmium Chloride results in increased abundance of Cadmium] which results in increased palmitoylation of SYNCRIP protein] (PMID 38195004)
- [Cadmium Chloride results in increased abundance of Cadmium] which results in decreased expression of SYNCRIP protein (PMID 33040242)
- [Cadmium Chloride results in increased abundance of Cadmium] which results in increased palmitoylation of SYNCRIP protein (PMID 38195004)
- [Cadmium Chloride results in increased abundance of Cadmium] which results in decreased expression of SYNE1 mRNA (PMID 35301059)
- [Cadmium Chloride results in increased abundance of Cadmium] which results in decreased expression of SYNGAP1 mRNA (PMID 35301059)
- [Cadmium Chloride results in increased abundance of Cadmium] which results in increased expression of SYNJ2BP-COX16 mRNA (PMID 35301059)
- [Cadmium Chloride results in increased abundance of Cadmium] which results in increased expression of SYNM mRNA (PMID 35301059)
- [Cadmium Chloride results in increased abundance of Cadmium] which results in decreased expression of SYNPO mRNA (PMID 35301059)
- [Cadmium Chloride results in increased abundance of Cadmium] which results in increased expression of SYPL1 mRNA (PMID 35301059)
- [Cadmium Chloride results in increased abundance of Cadmium] which results in decreased expression of SYPL2 mRNA (PMID 35301059)
- [Cadmium Chloride results in increased abundance of Cadmium] which results in decreased expression of SYVN1 mRNA (PMID 35301059)
- [Cadmium Chloride results in increased abundance of Cadmium] which results in decreased expression of TAB3 mRNA (PMID 35301059)
- [Cadmium Chloride results in increased abundance of Cadmium] which results in increased expression of TADA1 mRNA (PMID 35301059)
- [Cadmium Chloride results in increased abundance of Cadmium] which results in increased expression of TAF1 mRNA (PMID 35301059)
- [Cadmium Chloride results in increased abundance of Cadmium] which results in increased expression of TAF1B mRNA (PMID 35301059)
- [Cadmium Chloride results in increased abundance of Cadmium] which results in decreased expression of TAF4 mRNA (PMID 35301059)
- [Cadmium Chloride results in increased abundance of Cadmium] which results in increased expression of TAFA5 mRNA (PMID 35301059)
- [Cadmium Chloride results in increased abundance of Cadmium] which results in decreased expression of TANC2 mRNA (PMID 35301059)
- [Cadmium Chloride results in increased abundance of Cadmium] which results in increased expression of TANGO6 mRNA (PMID 35301059)
- [Cadmium Chloride results in increased abundance of Cadmium] which results in increased expression of TAOK3 mRNA (PMID 35301059)
- [Cadmium Chloride results in increased abundance of Cadmium] which results in increased expression of TAP2 mRNA (PMID 35301059)
- [Cadmium Chloride results in increased abundance of Cadmium] which results in increased expression of TARBP1 mRNA (PMID 35301059)
- [Cadmium Chloride results in increased abundance of Cadmium] which results in increased expression of TARS3 mRNA (PMID 35301059)
- [Cadmium Chloride results in increased abundance of Cadmium] which results in decreased expression of TAS2R20 mRNA (PMID 35301059)
- [Cadmium Chloride results in increased abundance of Cadmium] which results in increased expression of TAS2R30 mRNA (PMID 35301059)
- [Cadmium Chloride results in increased abundance of Cadmium] which results in increased expression of TASOR mRNA (PMID 35301059)
- [Cadmium Chloride results in increased abundance of Cadmium] which results in increased expression of TATDN3 mRNA (PMID 35301059)
- [Cadmium Chloride results in increased abundance of Cadmium] which results in increased expression of TAX1BP1 mRNA (PMID 35301059)
- [Cadmium Chloride results in increased abundance of Cadmium] which results in increased expression of TBC1D16 mRNA (PMID 35301059)
- [Cadmium Chloride results in increased abundance of Cadmium] which results in decreased expression of TBC1D2 mRNA (PMID 35301059)
- [Cadmium Chloride results in increased abundance of Cadmium] which results in increased expression of TBC1D22B mRNA (PMID 35301059)
- [Cadmium Chloride results in increased abundance of Cadmium] which results in decreased expression of TBC1D24 mRNA (PMID 35301059)
- [Cadmium Chloride results in increased abundance of Cadmium] which results in decreased expression of TBC1D27P mRNA (PMID 35301059)
- [Cadmium Chloride results in increased abundance of Cadmium] which results in increased expression of TBC1D3P1-DHX40P1 mRNA (PMID 35301059)
- [Cadmium Chloride results in increased abundance of Cadmium] which results in increased expression of TCAF1 mRNA (PMID 35301059)
- [Cadmium Chloride results in increased abundance of Cadmium] which results in decreased expression of TCEAL2 mRNA (PMID 35301059)
- [Cadmium Chloride results in increased abundance of Cadmium] which results in increased expression of TCEANC mRNA (PMID 35301059)
- [Cadmium Chloride results in increased abundance of Cadmium] which results in increased expression of TCERG1 mRNA (PMID 35301059)
- Cadmium Chloride results in increased expression of and results in decreased methylation of TCERG1 mRNA (PMID 33830842)
- [Cadmium Chloride results in increased abundance of Cadmium] which results in increased expression of TCF25 mRNA (PMID 35301059)
- [Cadmium Chloride results in increased abundance of Cadmium] which results in decreased expression of TCF7 protein (PMID 32522577)
- [Cadmium Chloride results in increased abundance of Cadmium] which results in decreased expression of TCF7L1 mRNA (PMID 35301059)
- [Cadmium Chloride results in increased abundance of Cadmium] which results in decreased expression of TCF7L2 mRNA (PMID 35301059)
- [Cadmium Chloride results in increased abundance of Cadmium] which results in decreased expression of TCHP mRNA (PMID 35301059)
- [Cadmium Chloride results in increased abundance of Cadmium] which results in increased expression of TCN1 mRNA (PMID 29741670)
- 2-bromopalmitate inhibits the reaction [[Cadmium Chloride results in increased abundance of Cadmium] which results in increased palmitoylation of TCP1 protein] (PMID 38195004)
- [Cadmium Chloride results in increased abundance of Cadmium] which results in increased expression of TCP1 protein (PMID 33040242)
- [Cadmium Chloride results in increased abundance of Cadmium] which results in increased palmitoylation of TCP1 protein (PMID 38195004)
- [Cadmium Chloride results in increased abundance of Cadmium] which results in increased expression of TCTA mRNA (PMID 35301059)
- [Cadmium Chloride results in increased abundance of Cadmium] which results in decreased expression of TDRD6 mRNA (PMID 35301059)
- 2-bromopalmitate inhibits the reaction [[Cadmium Chloride results in increased abundance of Cadmium] which results in increased palmitoylation of TEAD1 protein] (PMID 38195004)
- [Cadmium Chloride results in increased abundance of Cadmium] which results in increased palmitoylation of TEAD1 protein (PMID 38195004)
- 2-bromopalmitate inhibits the reaction [[Cadmium Chloride results in increased abundance of Cadmium] which results in increased palmitoylation of TECR protein] (PMID 38195004)
- [Cadmium Chloride results in increased abundance of Cadmium] which results in increased palmitoylation of TECR protein (PMID 38195004)
- [Cadmium Chloride results in increased abundance of Cadmium] which results in decreased expression of TECTA mRNA (PMID 35301059)
- [Cadmium Chloride results in increased abundance of Cadmium] which results in decreased expression of TEDC1 mRNA (PMID 35301059)
- [Cadmium Chloride results in increased abundance of Cadmium] which results in increased expression of TEFM mRNA (PMID 35301059)
- [Cadmium Chloride results in increased abundance of Cadmium] which results in decreased expression of TEKT1 mRNA (PMID 35301059)
- [Cadmium Chloride results in increased abundance of Cadmium] which results in decreased expression of TEKT3 mRNA (PMID 35301059)
- [Cadmium Chloride results in increased abundance of Cadmium] which results in decreased expression of TEKT4P2 mRNA (PMID 35301059)
- [Cadmium Chloride results in increased abundance of Cadmium] which results in increased expression of TEN1 mRNA (PMID 35301059)
- 2-bromopalmitate inhibits the reaction [[Cadmium Chloride results in increased abundance of Cadmium] which results in increased palmitoylation of TENM3 protein] (PMID 38195004)
- [Cadmium Chloride results in increased abundance of Cadmium] which results in increased expression of TENM3 mRNA (PMID 35301059)
- [Cadmium Chloride results in increased abundance of Cadmium] which results in increased palmitoylation of TENM3 protein (PMID 38195004)
- [Cadmium Chloride results in increased abundance of Cadmium] which results in decreased expression of TENT4A mRNA (PMID 35301059)
- [Cadmium Chloride results in increased abundance of Cadmium] which results in increased expression of TEP1 mRNA (PMID 35301059)
- [Cadmium Chloride results in increased abundance of Cadmium] which results in increased expression of TERF2 mRNA (PMID 35301059)
- [Cadmium Chloride results in increased abundance of Cadmium] which results in decreased expression of TET2 mRNA (PMID 35301059)
- [Cadmium Chloride results in increased abundance of Cadmium] which results in decreased expression of TEX11 mRNA (PMID 35301059)
- [Cadmium Chloride results in increased abundance of Cadmium] which results in increased expression of TEX19 mRNA (PMID 31738976)
- [Cadmium Chloride results in increased abundance of Cadmium] which results in increased expression of TEX264 mRNA (PMID 35301059)
- [Cadmium Chloride results in increased abundance of Cadmium] which results in decreased expression of TEX50 mRNA (PMID 35301059)
- [Cadmium Chloride results in increased abundance of Cadmium] which results in decreased expression of TF mRNA (PMID 36602393)
- [Cadmium Chloride results in increased abundance of Cadmium] which results in increased expression of TFB2M mRNA (PMID 35301059)
- [Cadmium Chloride results in increased abundance of Cadmium] which results in increased expression of TFIP11 mRNA (PMID 35301059)
- [Cadmium Chloride results in increased abundance of Cadmium] which results in decreased expression of TGFA mRNA (PMID 35301059)
- Acetylcysteine inhibits the reaction [Cadmium Chloride results in increased secretion of TGFB1 protein] (PMID 26138014)
- [Cadmium Chloride results in increased abundance of Cadmium] which results in decreased expression of TGFB1 mRNA (PMID 30804470, 32917723)
- [Cadmium Chloride results in increased abundance of Cadmium] which results in increased expression of TGFB1 mRNA (PMID 36602393, 38195004)
- MitoTEMPO inhibits the reaction [[Cadmium Chloride results in increased abundance of Cadmium] which results in decreased expression of TGFB1 mRNA] (PMID 32917723)
- [Cadmium Chloride results in increased abundance of Cadmium] which results in decreased expression of TGFB2 mRNA (PMID 30804470)
- [sodium arsenite co-treated with Cadmium Chloride co-treated with chromic oxide co-treated with chromous chloride co-treated with lead acetate] results in decreased expression of TGFB2 mRNA (PMID 12634122)
- Acetylcysteine inhibits the reaction [[Cadmium Chloride co-treated with sodium arsenite] results in increased expression of and results in increased secretion of TGFB3 protein] (PMID 29408318)
- Acetylcysteine inhibits the reaction [[Cadmium Chloride co-treated with sodium arsenite] results in increased expression of TGFB3 mRNA] (PMID 29408318)
- [Cadmium Chloride co-treated with sodium arsenite] results in increased expression of and results in increased secretion of TGFB3 protein (PMID 29408318)
- [Cadmium Chloride co-treated with sodium arsenite] results in increased expression of TGFB3 mRNA (PMID 29408318)
- [Cadmium Chloride results in increased abundance of Cadmium] which results in increased expression of TGFB3 mRNA (PMID 38195004)
- [Cadmium Chloride results in increased abundance of Cadmium] which results in decreased expression of TGFBI mRNA (PMID 29741670)
- [Cadmium Chloride results in increased abundance of Cadmium] which results in increased expression of TGFBI mRNA (PMID 31738976)
- Acetylcysteine inhibits the reaction [[Cadmium Chloride co-treated with sodium arsenite] results in increased expression of TGFBR1 mRNA] (PMID 29408318)
- [Cadmium Chloride co-treated with sodium arsenite] results in increased expression of TGFBR1 mRNA (PMID 29408318)
- [Cadmium Chloride results in increased abundance of Cadmium] which results in increased expression of TGFBR1 mRNA (PMID 35301059)
- [Cadmium Chloride results in increased abundance of Cadmium] which results in increased expression of TGIF2LY mRNA (PMID 35301059)
- [Cadmium Chloride results in increased abundance of Cadmium] which results in increased expression of TGIF2-RAB5IF mRNA (PMID 35301059)
- [Cadmium Chloride results in increased abundance of Cadmium] which results in decreased expression of TGM3 mRNA (PMID 35301059)
- [Cadmium Chloride results in increased abundance of Cadmium] which results in increased expression of THADA mRNA (PMID 35301059)
- [Cadmium Chloride results in increased abundance of Cadmium] which results in increased expression of THAP3 mRNA (PMID 35301059)
- [Cadmium Chloride results in increased abundance of Cadmium] which results in increased expression of THAP5 mRNA (PMID 35301059)
- [Cadmium Chloride results in increased abundance of Cadmium] which results in decreased expression of THBS2 mRNA (PMID 29741670)
- 2-bromopalmitate inhibits the reaction [[Cadmium Chloride results in increased abundance of Cadmium] which results in increased palmitoylation of THY1 protein] (PMID 38195004)
- [Cadmium Chloride results in increased abundance of Cadmium] which results in increased palmitoylation of THY1 protein (PMID 38195004)
- [Cadmium Chloride results in increased abundance of Cadmium] which results in increased expression of TIA1 mRNA (PMID 35301059)
- [Cadmium Chloride results in increased abundance of Cadmium] which results in increased expression of TIGAR mRNA (PMID 35301059)
- [Cadmium Chloride results in increased abundance of Cadmium] which results in decreased expression of TIMM10B mRNA (PMID 35301059)
- [Cadmium Chloride results in increased abundance of Cadmium] which results in increased expression of TIMM13 mRNA (PMID 35301059)
- [Cadmium Chloride results in increased abundance of Cadmium] which results in increased expression of TIMM17A mRNA (PMID 35301059)
- [Cadmium Chloride results in increased abundance of Cadmium] which results in increased expression of TIMM8A mRNA (PMID 35301059)
- [Cadmium Chloride results in increased abundance of Cadmium] which results in decreased expression of TIMP3 mRNA (PMID 29741670)
- [Cadmium Chloride results in increased abundance of Cadmium] which results in increased expression of TIPARP mRNA (PMID 35301059)
- [Cadmium Chloride results in increased abundance of Cadmium] which results in increased expression of TIPIN mRNA (PMID 35301059)
- bisindolylmaleimide I inhibits the reaction [Cadmium Chloride affects the localization of TJP1 protein] (PMID 25851441)
- Cadmium Chloride affects the localization of and results in decreased expression of TJP1 protein (PMID 25851441)
- [Cadmium Chloride results in increased abundance of Cadmium] which results in increased expression of TKT mRNA (PMID 29741670)
- [Cadmium Chloride results in increased abundance of Cadmium] which results in increased expression of TKT protein (PMID 33040242)
- [Cadmium Chloride results in increased abundance of Cadmium] which results in decreased expression of TLCD1 mRNA (PMID 35301059)
- [Cadmium Chloride results in increased abundance of Cadmium] which results in increased expression of TLCD2 mRNA (PMID 35301059)
- [Cadmium Chloride results in increased abundance of Cadmium] which results in decreased expression of TLE3 mRNA (PMID 35301059)
- [Cadmium Chloride results in increased abundance of Cadmium] which results in decreased expression of TLR7 mRNA (PMID 35301059)
- [sodium arsenite co-treated with Cadmium Chloride co-treated with chromic oxide co-treated with chromous chloride co-treated with lead acetate] results in decreased expression of TM4SF1 mRNA (PMID 12634122)
- [Cadmium Chloride results in increased abundance of Cadmium] which results in decreased expression of TM6SF2 mRNA (PMID 35301059)
- [Cadmium Chloride results in increased abundance of Cadmium] which results in increased expression of TM7SF3 mRNA (PMID 35301059)
- 2-bromopalmitate inhibits the reaction [[Cadmium Chloride results in increased abundance of Cadmium] which results in increased palmitoylation of TM9SF2 protein] (PMID 38195004)
- [Cadmium Chloride results in increased abundance of Cadmium] which results in increased palmitoylation of TM9SF2 protein (PMID 38195004)
- 2-bromopalmitate inhibits the reaction [[Cadmium Chloride results in increased abundance of Cadmium] which results in increased palmitoylation of TM9SF3 protein] (PMID 38195004)
- [Cadmium Chloride results in increased abundance of Cadmium] which results in increased expression of TM9SF3 mRNA (PMID 35301059)
- [Cadmium Chloride results in increased abundance of Cadmium] which results in increased palmitoylation of TM9SF3 protein (PMID 38195004)
- [Cadmium Chloride results in increased abundance of Cadmium] which results in increased expression of TMCO4 mRNA (PMID 35301059)
- 2-bromopalmitate inhibits the reaction [[Cadmium Chloride results in increased abundance of Cadmium] which results in increased palmitoylation of TMED1 protein] (PMID 38195004)
- [Cadmium Chloride results in increased abundance of Cadmium] which results in increased palmitoylation of TMED1 protein (PMID 38195004)
- [Cadmium Chloride results in increased abundance of Cadmium] which results in increased expression of TMED3 mRNA (PMID 35301059)
- [Cadmium Chloride results in increased abundance of Cadmium] which results in increased expression of TMED9 mRNA (PMID 35301059)
- [Cadmium Chloride results in increased abundance of Cadmium] which results in decreased expression of TMEM106A mRNA (PMID 35301059)
- [Cadmium Chloride results in increased abundance of Cadmium] which results in increased expression of TMEM120A mRNA (PMID 35301059)
- [Cadmium Chloride results in increased abundance of Cadmium] which results in decreased expression of TMEM130 mRNA (PMID 35301059)
- [Cadmium Chloride results in increased abundance of Cadmium] which results in decreased expression of TMEM131 mRNA (PMID 35301059)
- [Cadmium Chloride results in increased abundance of Cadmium] which results in decreased expression of TMEM132E-DT mRNA (PMID 35301059)
- [Cadmium Chloride results in increased abundance of Cadmium] which results in increased expression of TMEM135 mRNA (PMID 35301059)
- [Cadmium Chloride results in increased abundance of Cadmium] which results in decreased expression of TMEM138 mRNA (PMID 35301059)
- [Cadmium Chloride results in increased abundance of Cadmium] which results in decreased expression of TMEM147-AS1 mRNA (PMID 35301059)
- [Cadmium Chloride results in increased abundance of Cadmium] which results in increased expression of TMEM14C mRNA (PMID 35301059)
- [Cadmium Chloride results in increased abundance of Cadmium] which results in decreased expression of TMEM150C mRNA (PMID 35301059)
- [Cadmium Chloride results in increased abundance of Cadmium] which results in decreased expression of TMEM163 mRNA (PMID 35301059)
- [Cadmium Chloride results in increased abundance of Cadmium] which results in increased expression of TMEM167B mRNA (PMID 35301059)
- [Cadmium Chloride results in increased abundance of Cadmium] which results in increased expression of TMEM170B mRNA (PMID 35301059)
- [Cadmium Chloride results in increased abundance of Cadmium] which results in decreased expression of TMEM171 mRNA (PMID 35301059)
- [Cadmium Chloride results in increased abundance of Cadmium] which results in decreased expression of TMEM179B mRNA (PMID 35301059)
- [Cadmium Chloride results in increased abundance of Cadmium] which results in increased expression of TMEM181 mRNA (PMID 35301059)
- 2-bromopalmitate inhibits the reaction [[Cadmium Chloride results in increased abundance of Cadmium] which results in increased palmitoylation of TMEM184C protein] (PMID 38195004)
- [Cadmium Chloride results in increased abundance of Cadmium] which results in increased palmitoylation of TMEM184C protein (PMID 38195004)
- [Cadmium Chloride results in increased abundance of Cadmium] which results in increased expression of TMEM186 mRNA (PMID 35301059)
- [Cadmium Chloride results in increased abundance of Cadmium] which results in increased expression of TMEM203 mRNA (PMID 35301059)
- [Cadmium Chloride results in increased abundance of Cadmium] which results in increased expression of TMEM205 mRNA (PMID 35301059)
- [Cadmium Chloride results in increased abundance of Cadmium] which results in decreased expression of TMEM209 mRNA (PMID 35301059)
- 2-bromopalmitate inhibits the reaction [[Cadmium Chloride results in increased abundance of Cadmium] which results in increased palmitoylation of TMEM214 protein] (PMID 38195004)
- [Cadmium Chloride results in increased abundance of Cadmium] which results in decreased expression of TMEM214 mRNA (PMID 35301059)
- [Cadmium Chloride results in increased abundance of Cadmium] which results in increased palmitoylation of TMEM214 protein (PMID 38195004)
- [Cadmium Chloride results in increased abundance of Cadmium] which results in decreased expression of TMEM229A mRNA (PMID 35301059)
- [Cadmium Chloride results in increased abundance of Cadmium] which results in decreased expression of TMEM235 mRNA (PMID 35301059)
- [Cadmium Chloride results in increased abundance of Cadmium] which results in increased expression of TMEM242 mRNA (PMID 35301059)
- [Cadmium Chloride results in increased abundance of Cadmium] which results in increased expression of TMEM258 mRNA (PMID 35301059)
- [Cadmium Chloride results in increased abundance of Cadmium] which results in decreased expression of TMEM265 mRNA (PMID 35301059)
- [Cadmium Chloride results in increased abundance of Cadmium] which results in decreased expression of TMEM30CP mRNA (PMID 35301059)
- [Cadmium Chloride results in increased abundance of Cadmium] which results in decreased expression of TMEM31 mRNA (PMID 35301059)
- [Cadmium Chloride results in increased abundance of Cadmium] which results in increased expression of TMEM33 mRNA (PMID 35301059)
- [Cadmium Chloride results in increased abundance of Cadmium] which results in decreased expression of TMEM35B mRNA (PMID 35301059)
- 2-bromopalmitate inhibits the reaction [[Cadmium Chloride results in increased abundance of Cadmium] which results in increased palmitoylation of TMEM44 protein] (PMID 38195004)
- [Cadmium Chloride results in increased abundance of Cadmium] which results in increased palmitoylation of TMEM44 protein (PMID 38195004)
- [Cadmium Chloride results in increased abundance of Cadmium] which results in decreased expression of TMEM63B mRNA (PMID 35301059)
- [Cadmium Chloride results in increased abundance of Cadmium] which results in increased expression of TMEM64 mRNA (PMID 35301059)
- [Cadmium Chloride results in increased abundance of Cadmium] which results in increased expression of TMEM67 mRNA (PMID 35301059)
- 2-bromopalmitate inhibits the reaction [[Cadmium Chloride results in increased abundance of Cadmium] which results in increased palmitoylation of TMEM87A protein] (PMID 38195004)
- [Cadmium Chloride results in increased abundance of Cadmium] which results in increased palmitoylation of TMEM87A protein (PMID 38195004)
- [Cadmium Chloride results in increased abundance of Cadmium] which results in increased expression of TMEM9 mRNA (PMID 35301059)
- [Cadmium Chloride results in increased abundance of Cadmium] which results in increased expression of TMSB4Y mRNA (PMID 35301059)
- [Cadmium Chloride results in increased abundance of Cadmium] which results in increased expression of TMTC3 mRNA (PMID 35301059)
- [Cadmium Chloride results in increased abundance of Cadmium] which results in increased expression of TMX3 mRNA (PMID 35301059)
- 4-(2-phenyl-5,7-bis(trifluoromethyl)pyrazolo(1,5-a)pyrimidin-3-yl)phenol inhibits the reaction [[Cadmium Chloride results in increased abundance of Cadmium] which results in increased expression of TNF mRNA] (PMID 30478740)
- [Cadmium Chloride co-treated with Lipopolysaccharides] results in increased expression of TNF mRNA (PMID 26809137)
- [Cadmium Chloride results in increased abundance of Cadmium] promotes the reaction [Palmitic Acid results in increased expression of TNF mRNA] (PMID 39296152)
- [Cadmium Chloride results in increased abundance of Cadmium] which results in increased expression of TNF mRNA (PMID 30478740, 32917723, 34510229)
- [Cadmium Chloride results in increased abundance of Cadmium] which results in increased secretion of TNF protein (PMID 34510229)
- MitoTEMPO inhibits the reaction [[Cadmium Chloride results in increased abundance of Cadmium] which results in increased expression of TNF mRNA] (PMID 32917723)
